# TANK
Organism: Homo sapiens
Identifier: Q92844
Protein name: TRAF family member-associated NF-kappa-B activator

Regulation collected from pathway and interaction resources:
- TBK1 (Serine/threonine-protein kinase TBK1) acts on TANK [CancerCellMap, HINT, HPRD, InnateDB, IntAct, Lit-BM-17, NetPath, PhosphoPoint, SPIKE, Wang; PMID 10581243, 14743216, 17327220, 17568778, 18307994, 19820708, 21419663, 21903422, 21931555, 24488098, 29251827, 30561431, 32707033, 33961781, 17468758, 21988832, 17823124, 23007157, 23286385, 25409927, 27035970, 16189514]
- IKBKE (Inhibitor of nuclear factor kappa-B kinase subunit epsilon) inhibits TANK [HINT, HPRD, InnateDB, IntAct, KEGG, Lit-BM-17, PhosphoPoint, SIGNOR, SPIKE, iPTMnet; PMID 10759890, 12133833, 17568778, 21931555, 25852190, 33961781, 21212807, 17823124, 23007157]
- CHUK (Inhibitor of nuclear factor kappa-B kinase subunit alpha) acts on TANK [HINT, HPRD, InnateDB, PhosphoPoint; PMID 12133833, 30561431]
- MAP4K5 (Mitogen-activated protein kinase kinase kinase kinase 5) acts on TANK [HPRD, PhosphoPoint, SPIKE; PMID 10490605, 16189514]
- IKBKB (Inhibitor of nuclear factor kappa-B kinase subunit beta) acts on TANK [HPRD, InnateDB, PhosphoPoint; PMID 12133833]
- Signalling regulators without a cited paper, each activates TANK: CD40 [Wang]
- AR (Androgen receptor) regulates transcription of TANK [HTRIdb; PMID 20610535]
- FOXP3 (Forkhead box protein P3) regulates transcription of TANK [HTRIdb; PMID 20554955]
- SOX11 (Transcription factor SOX-11) induces transcription of TANK [ExTRI, NTNU.Curated; PMID 23201825]
- hsa-miR-30e-5p;hsa-miR-30e targets the mRNA of TANK [miRTarBase; PMID 32688283]
- Phosphorylation at Ser49 by IKBKE [SIGNOR; PMID 10759890]
- Phosphorylation at Ser100 by IKBKE [SIGNOR; PMID 10759890]
- Phosphorylation at Ser126 by IKBKE [SIGNOR; PMID 10759890]
- Phosphorylation at Ser178 by IKBKE [SIGNOR; PMID 10759890]
- Phosphorylation at Ser208 by IKBKE [SIGNOR; PMID 10759890]
- Phosphorylation at Ser228 by IKBKE [SIGNOR; PMID 10759890]
- Phosphorylation at Ser257 by IKBKE [SIGNOR; PMID 10759890]
- Phosphorylation at Ser406 by IKBKE [SIGNOR; PMID 10759890]
- Phosphorylation at Ser409 by IKBKE [SIGNOR; PMID 10759890]
- Binding partners, no direction known: BIRC2 [HINT, InnateDB; PMID 21903422, 23524849, 30561431, 33961781]; FADD [HINT, InnateDB; PMID 21419663, 30561431]; IRF3 [HINT, InnateDB; PMID 17327220, 21419663]; IRF7 [InnateDB, Lit-BM-17; PMID 17823124]; MAVS [InnateDB, Macrophage; PMID 17327220]; PLK1 [HINT, InnateDB, IntAct, Lit-BM-17; PMID 20484576, 33961781, 21988832]; TANK [HINT, NetPath; PMID 10490605, 14743216, 30561431]; TNFRSF1B [Cui2007, Wang]; TRADD [InnateDB, KEGG, Wang; PMID 21419663]; TRAF1 [Cui2007, ELM, HINT, HPRD, IntAct, Lit-BM-17, SPIKE, Wang; PMID 12005438, 28155233, 33961781, 8710854, 21988832, 25996949, 16713569]; TRAF3 [CancerCellMap, Cui2007, ELM, HINT, HPRD, InnateDB, IntAct, KEGG, Lit-BM-17, NetPath, SPIKE, Wang; PMID 14743216, 12005438, 28155233, 14517219, 17823124, 21903422, 30561431, 33961781, 34084167, 8710854, 22079989, 17145710]; TRAF6 [HINT, InnateDB; PMID 19479062, 25861989]; USP7 [HPRD, SPIKE; PMID 11279055, 16713569]; ZC3H12A [HINT, HPRD, SPIKE; PMID 25861989, 16189514, 17145710]

Intercellular roles and location: intracellular
NetPath pathways: Tumor necrosis factor (TNF) alpha